(5Z)-icosenoate biosynthesis

Organisms with evidence: Limnanthes alba
Source: PlantCyc 17.0

Identifier: PWY-5361
Pathway class: Unsaturated Fatty Acid Biosynthesis
Linked pathways: arachidoyl-CoA -> very long chain fatty acid biosynthesis I
Expected taxonomic range: Magnoliopsida
References: PMID 10982439

Summary:
Oleic acid (18:1Δ9) is the most commonly found mono-unsaturated fatty acids in plant oils. However a number of novel mono-unsaturated fatty acid species are naturally accumulated in some plants. The seed oil of meadowfoam (Limnanthes alba) has high content of Δ5 unsaturated C20 and C22 fatty acids, with Δ5-eicosenoic acid (20:1Δ5) accounts for 60% of the total fatty acids. The high content of Δ5-eicosenoic acid makes the meadowfoam seed oil desirable for use in cosmetics, surfactants and lubricants. The biosynthesis of Δ5-eicosenoic acid has novel features. The elongation step is catalyzed by a L. alba saturated fatty acid-specific FAE1. The elongation starts with palmitic acid (16:0) instead of stearic acid (18:0) or oleic acid (18:1). The latter two are commonly found to be the initial substrates used in very long chain fatty acids biosynthesis in most plant species. The Δ5 double bond is then introduced by an acyl-CoA desaturase which is rarely found in plants in that most plant desaturases use either acyl-ACP or fatty acids bound to glycerol lipids as substrates.

Reaction steps:
1. arachidoyl-CoA + dioxygen + a ferrocytochrome b5 + H+ => (5Z)-icosenoyl-CoA + H2O + a ferricytochrome b5 (EC 1.14.19.10; RXN-8372)
   enzyme: icosanoyl-CoA desaturase [Limnanthes alba], encoded by DES

Genes (1): DES
